Reaction: NAD+ + D-Galactose <-> NADH + H+ + D-Galactonate (SABIO-RK)
MetaNetX Reaction: MNXR133187

Sulfolobus solfataricus: glucose 1-dehydrogenase (EC 1.1.1.47), gdh (O93715). Source: Metabolic pathway promiscuity in the archaeon Sulfolobus solfataricus revealed by studies on glucose dehydrogenase and 2-keto-3-deoxygluconate aldolase (PMID 12824170).
  - NAD+ + D-Galactose => H+ + NADH + D-Galactonate; recombinant; pH 7.5, 70 °C; concentration(NAD+) 0.01 M, kcat/Km(D-Galactose) 1.075e+05 M^-1 s^-1, Km(D-Galactose) 0.00057 ± 1e-05 M, kcat 61.3 s^-1, Vmax 0.0015 ± 1.667e-05 katal g^-1
Sulfolobus solfataricus: glucose 1-dehydrogenase (EC 1.1.1.47), gdh (O93715). Source: The structural basis of substrate promiscuity in glucose dehydrogenase from the hyperthermophilic archaeon Sulfolobus solfataricus (PMID 16556607).
  - D-Galactose + NAD+ => H+ + D-Galactonate + NADH
  - NAD+ + D-Galactose => H+ + NADH + D-Galactonate
  values for mutant T41A, pH 7.5, 70.0 °C: Km(D-Galactose) 0.118 M, kcat(D-Galactose) 56 s^-1, kcat/Km(D-Galactose) 500 M^-1 s^-1
  values for mutant T41V, pH 7.5, 70.0 °C: Km(D-Galactose) 0.204 M, kcat(D-Galactose) 8 s^-1, kcat/Km(D-Galactose) 40 M^-1 s^-1